Reaction: eugenol + Carboxylates + NADP(+) = Coniferyl-Esters + NADPH
Not balanced or not checked.
Compounds:
- eugenol (MNXM3594; chebi:4917), C10H12O2, charge 0, SMILES C=CCC1=CC(OC)=C(O)C=C1
- Carboxylates (MNXM496984; seedM:cpd26675), CHO2*, charge 0, SMILES [*]C(=O)O[H]
- NADP(+) (MNXM5; chebi:58349), C21H25N7O17P3, charge -3, SMILES NC(=O)C1=CC=C[N+]([C@@H]2O[C@H](COP(=O)([O-])OP(=O)([O-])OC[C@H]3O[C@@H](N4C=NC5=C4N=CN=C5N)[C@H](OP(=O)([O-])[O-])[C@@H]3O)[C@@H](O)[C@H]2O)=C1
- Coniferyl-Esters (MNXM506963; seedM:cpd26751), C11H11O4*, charge 0, SMILES [*]C(=O)OC/C=C/C1=CC=C(O)C(OC)=C1
- NADPH (MNXM738702; chebi:57783), C21H26N7O17P3, charge -4, SMILES NC(=O)C1=CN([C@@H]2O[C@H](COP(=O)([O-])OP(=O)([O-])OC[C@H]3O[C@@H](N4C=NC5=C4N=CN=C5N)[C@H](OP(=O)([O-])[O-])[C@@H]3O)[C@@H](O)[C@H]2O)C=CC1

The same reaction in each source database:
- ModelSEED: NADP + Eugenol + Carboxylates = NADPH + Coniferyl-Esters

Names: eugenol synthase; RXN-12939.c
EC numbers: 1.1.1.318 (eugenol synthase)
Source identifiers: ModelSEED rxn23259
MetaNetX MNXR176532
